L-arginine biosynthesis in Chlamydia pneumoniae (Chlamydophila pneumoniae)

Class: Amino-acid biosynthesis

Regulator: Arginine repressor, gene argR (CPn_0193), UniProt Q9Z8Z1
  Location: Cytoplasm
  Function: Regulates arginine biosynthesis genes.
